Possible Homo sapiens genes, matched automatically to the figure's text: TSC1, TSC2, RHEB, MTOR, PTEN, MLST8, RICTOR

Caption: mTOR pathway. The major signaling pathways of mTORC1 and mTORC2. Arrows indicate facilitation and activation, and blocks indicate inhibition.
Paper: The Translational Regulation in mTOR Pathway. Miaomiao Yang, et al. Biomolecules. 2022 Jun;12(6):802. PMC9221026, F1
Pathway figure: Translational Regulation in mTOR Pathway
